ModelSEED biochemistry: compounds

Salmonella enterica serotype O:6,7 O antigen (cpd46181): formula C151H248N3O82P2R, charge -2; SMILES *O[C@@H]1[C@H](O[C@@H]2[C@@H](O[C@@H]3[C@@H](O[C@@H]4[C@H](O[C@H]5[C@H](O)[C@@H](CO)O[C@@H](O[C@@H]6[C@H](O[C@@H]7[C@@H](O[C@@H]8[C@@H](O[C@@H]9[C@H](O[C@H]%10[C@H](O)[C@@H](CO)O[C@@H](O[C@@H]%11[C@H](O[C@@H]%12[C@@H](O[C@@H]%13[C@@H](O[C@@H]%14[C@H](O[C@H]%15[C@H](O)[C@@H](CO)O[C@H](OP(=O)([O-])OP(=O)([O-])OC/C=C(/C)CC/C=C(/C)CC/C=C(/C)CC/C=C(/C)CC/C=C(/C)CC/C=C(/C)CC/C=C(/C)CC/C=C(/C)CC/C=C(\C)CC/C=C(\C)CCC=C(C)C)[C@@H]%15NC(C)=O)O[C@H](CO)[C@@H](O)[C@@H]%14O)O[C@H](CO)[C@@H](O)[C@@H]%13O)O[C@H](CO)[C@@H](O)[C@@H]%12O)O[C@H](CO)[C@@H](O)[C@@H]%11O)[C@@H]%10NC(C)=O)O[C@H](CO)[C@@H](O)[C@@H]9O)O[C@H](CO)[C@@H](O)[C@@H]8O)O[C@H](CO)[C@@H](O)[C@@H]7O)O[C@H](CO)[C@@H](O)[C@@H]6O)[C@@H]5NC(C)=O)O[C@H](CO)[C@@H](O)[C@@H]4O)O[C@H](CO)[C@@H](O)[C@@H]3O)O[C@H](CO)[C@@H](O)[C@@H]2O)O[C@H](CO)[C@@H](O)[C@@H]1O; synonyms beta(1->2)[beta-D-Man-(1->2)-alpha-D-Man-(1->2)-alpha-D-Man-(1->2)-beta-D-Man-(1->3)-GlcNAc]n-PP-undecaprenol; beta(1->2)[beta-D-mannosyl-(1->2)-alpha-D-mannosyl-(1->2)-alpha-D-mannosyl-(1->2)-beta-D-mannosyl-(1->3)-N-acetyl-D-glucosaminyl]n-diphospho-ditrans,octacis-undecaprenol; MetaCyc CPD-24044; reaction: 2 beta-D-Man-(1->2)-alpha-D-Man-(1->2)-alpha-D-Man-(1->2)-beta-D-Man-(1->3)-GlcNAc-PP-undecaprenol <=> H+ + Bactoprenyl diphosphate + Salmonella enterica serotype O:6,7 O antigen (rxn60025)
Escherichia coli serotype O:2 O antigen (cpd46182): formula C157H257N6O70P2R, charge -2; SMILES *O[C@@H]1[C@@H](O)[C@H](C)O[C@@H](O[C@H]2[C@H](O[C@@H]3[C@@H](O)[C@H](C)O[C@H](O[C@H]4[C@H](O)[C@@H](NC(C)=O)[C@H](O[C@@H]5[C@@H](O)[C@H](C)O[C@@H](O[C@H]6[C@H](O[C@@H]7[C@@H](O)[C@H](C)O[C@H](O[C@H]8[C@H](O)[C@@H](NC(C)=O)[C@H](O[C@@H]9[C@@H](O)[C@H](C)O[C@@H](O[C@H]%10[C@H](O[C@@H]%11[C@@H](O)[C@H](C)O[C@H](O[C@H]%12[C@H](O)[C@@H](NC(C)=O)[C@@H](OP(=O)([O-])OP(=O)([O-])OC/C=C(/C)CC/C=C(/C)CC/C=C(/C)CC/C=C(/C)CC/C=C(/C)CC/C=C(/C)CC/C=C(/C)CC/C=C(/C)CC/C=C(\C)CC/C=C(\C)CCC=C(C)C)O[C@@H]%12CO)[C@@H]%11O)O[C@@H](C)[C@H](O)[C@H]%10O)[C@@H]9O[C@H]9O[C@H](C)[C@H](O)[C@H](NC(C)=O)[C@H]9O)O[C@@H]8CO)[C@@H]7O)O[C@@H](C)[C@H](O)[C@H]6O)[C@@H]5O[C@H]5O[C@H](C)[C@H](O)[C@H](NC(C)=O)[C@H]5O)O[C@@H]4CO)[C@@H]3O)O[C@@H](C)[C@H](O)[C@H]2O)[C@@H]1O[C@H]1O[C@H](C)[C@H](O)[C@H](NC(C)=O)[C@H]1O; synonyms {->3-[3-acetamido-3-deoxy-alpha--D-fucosyl-(1->2)]-alpha-L-rhamnosyl-(1->2)-alpha-L-rhamnosyl-(1->3)-beta-L-rhamnopyranosyl-(1->4)-N-acetyl-beta-D-glucosaminyl-(1->}3-diphospho-ditrans,octacis-undecaprenol; {->3-[alpha-D-Fuc3NAc-(1->2)]-alpha-L-Rha-(1->2)-alpha-L-Rha-(1->3)-beta-L-Rha-(1->4)-beta-D-GlcNAc-(1->}n-PP-Und; MetaCyc CPD-24294; reaction: 2 alpha-D-Fuc3NAc-(1->2)-alpha-L-Rha-(1->2)-alpha-L-Rha-(1->3)-beta-L-Rha-(1->4)-alpha-D-GlcNAc-PP-Und <=> H+ + Bactoprenyl diphosphate + Escherichia coli serotype O:2 O antigen (rxn59651)
esculeoside B (cpd46185): formula C56H94NO28, charge 1, mass 1228.341; SMILES C[C@H]1[C@H]2[C@H](C[C@H]3[C@@H]4CC[C@H]5C[C@@H](O[C@@H]6O[C@H](CO)[C@H](O[C@@H]7O[C@H](CO)[C@@H](O)[C@H](O[C@@H]8OC[C@@H](O)[C@H](O)[C@H]8O)[C@H]7O[C@@H]7O[C@H](CO)[C@@H](O)[C@H](O)[C@H]7O)[C@H](O)[C@H]6O)CC[C@]5(C)[C@H]4CC[C@]23C)O[C@]2(O)C[C@H](CO[C@@H]3O[C@H](CO)[C@@H](O)[C@H](O)[C@H]3O)C[NH2+][C@@H]12; InChIKey VEGRZKJXOJWSKN-BIINKXCNSA-O; MetaCyc CPD-22146
Escherichia coli serotype O:44 O antigen (cpd46187): formula C151H248N3O82P2R, charge -2; SMILES *OC[C@H]1O[C@H](O[C@@H]2[C@@H](O[C@@H]3[C@H](O[C@H]4[C@H](O)[C@@H](CO)O[C@H](OC[C@H]5O[C@H](O[C@@H]6[C@@H](O[C@@H]7[C@H](O[C@H]8[C@H](O)[C@@H](CO)O[C@H](OC[C@H]9O[C@H](O[C@@H]%10[C@@H](O[C@@H]%11[C@H](O[C@H]%12[C@H](O)[C@@H](CO)O[C@H](OP(=O)([O-])OP(=O)([O-])OC/C=C(/C)CC/C=C(/C)CC/C=C(/C)CC/C=C(/C)CC/C=C(/C)CC/C=C(/C)CC/C=C(/C)CC/C=C(/C)CC/C=C(\C)CC/C=C(\C)CCC=C(C)C)[C@@H]%12NC(C)=O)O[C@H](CO)[C@@H](O)[C@@H]%11O[C@H]%11O[C@H](CO)[C@@H](O)[C@H](O)[C@H]%11O)O[C@H](CO)[C@@H](O)[C@@H]%10O)[C@@H](O)[C@@H](O)[C@@H]9O)[C@@H]8NC(C)=O)O[C@H](CO)[C@@H](O)[C@@H]7O[C@H]7O[C@H](CO)[C@@H](O)[C@H](O)[C@H]7O)O[C@H](CO)[C@@H](O)[C@@H]6O)[C@@H](O)[C@@H](O)[C@@H]5O)[C@@H]4NC(C)=O)O[C@H](CO)[C@@H](O)[C@@H]3O[C@H]3O[C@H](CO)[C@@H](O)[C@H](O)[C@H]3O)O[C@H](CO)[C@@H](O)[C@@H]2O)[C@@H](O)[C@@H](O)[C@@H]1O; synonyms alpha-(1->6)-[alpha-D-Man-(1->2)-alpha-D-Man-(1->2)-[alpha-D-Glc-(1->3)]-beta-D-Man-(1->3)-alpha-D-GlcNAc]n-PP-Und; alpha-(1->6)-[alpha-D-mannosyl-(1->2)-alpha-D-mannosyl-(1->2)-[alpha-D-glucosyl-(1->3)]-beta-D-mannosyl-(1->3)-N-acetyl-alpha-D-glucosaminyl]n-diphospho-ditrans,octacis-undecaprenol; MetaCyc CPD-24195; reaction: beta-D-glucosyl ditrans,octacis-undecaprenyl phosphate + Salmonella enterica serotype O:6,14 O antigen <=> H+ + di-trans,poly-cis-Undecaprenyl phosphate + Escherichia coli serotype O:44 O antigen (rxn60030)
Escherichia coli serotype O:128 O antigen (cpd46189): formula C157H257N6O79P2R, charge -2; SMILES *OC[C@H]1O[C@@H](O[C@H]2[C@@H](O)[C@@H](CO)O[C@@H](O[C@@H]3[C@H](O)[C@@H](O)[C@@H](O[C@H]4[C@@H](O)[C@@H](CO)O[C@@H](OC[C@H]5O[C@@H](O[C@H]6[C@@H](O)[C@@H](CO)O[C@@H](O[C@@H]7[C@H](O)[C@@H](O)[C@@H](O[C@H]8[C@@H](O)[C@@H](CO)O[C@@H](OC[C@H]9O[C@@H](O[C@H]%10[C@@H](O)[C@@H](CO)O[C@@H](O[C@@H]%11[C@H](O)[C@@H](O)[C@@H](O[C@H]%12[C@@H](O)[C@@H](CO)O[C@H](OP(=O)([O-])OP(=O)([O-])OC/C=C(/C)CC/C=C(/C)CC/C=C(/C)CC/C=C(/C)CC/C=C(/C)CC/C=C(/C)CC/C=C(/C)CC/C=C(/C)CC/C=C(\C)CC/C=C(\C)CCC=C(C)C)[C@@H]%12NC(C)=O)O[C@@H]%11CO)[C@@H]%10NC(C)=O)[C@H](O[C@@H]%10O[C@@H](C)[C@@H](O)[C@@H](O)[C@@H]%10O)[C@@H](O)[C@H]9O)[C@@H]8NC(C)=O)O[C@@H]7CO)[C@@H]6NC(C)=O)[C@H](O[C@@H]6O[C@@H](C)[C@@H](O)[C@@H](O)[C@@H]6O)[C@@H](O)[C@H]5O)[C@@H]4NC(C)=O)O[C@@H]3CO)[C@@H]2NC(C)=O)[C@H](O[C@@H]2O[C@@H](C)[C@@H](O)[C@@H](O)[C@@H]2O)[C@@H](O)[C@H]1O; synonyms beta-(1->6)-[alpha-L-Fuc-(1->2)-beta-D-Gal-(1->3)-beta-D-GalNAc-(1->4)-alpha-D-Gal-(1->3)-beta-D-GalNAc]n-PP-Und; beta-(1->6)-[alpha-L-fucosyl-(1->2)-beta-D-galactosyl-(1->3)-N-acetyl-beta-D-galactosaminyl-(1->4)-alpha-D-galactosyl-(1->3)-N-acetyl-alpha-D-galactosaminyl]n-diphospho-ditrans,octacis-undecaprenol; MetaCyc CPD-24114; reaction: 2 alpha-L-Fuc-(1->2)-beta-D-Gal-(1->3)-beta-D-GalNAc-(1->4)-alpha-D-Gal-(1->3)-alpha-D-GalNAc-PP-Und <=> H+ + Bactoprenyl diphosphate + Escherichia coli serotype O:128 O antigen (rxn59545)
Salmonella enterica serotype O:3,10 O antigen (cpd46190): formula C109H179O49P2R, charge -2; SMILES *OC[C@H]1O[C@@H](O[C@@H]2[C@@H](O)[C@@H](O)[C@H](O[C@H]3[C@@H](O)[C@@H](CO)O[C@H](OC[C@H]4O[C@@H](O[C@@H]5[C@@H](O)[C@@H](O)[C@H](O[C@H]6[C@@H](O)[C@@H](CO)O[C@H](OC[C@H]7O[C@@H](O[C@@H]8[C@@H](O)[C@@H](O)[C@H](O[C@H]9[C@@H](O)[C@@H](CO)O[C@H](OP(=O)([O-])OP(=O)([O-])OC/C=C(/C)CC/C=C(/C)CC/C=C(/C)CC/C=C(/C)CC/C=C(/C)CC/C=C(/C)CC/C=C(/C)CC/C=C(/C)CC/C=C(\C)CC/C=C(\C)CCC=C(C)C)[C@@H]9O)O[C@H]8C)[C@@H](O)[C@@H](O)[C@@H]7O)[C@@H]6O)O[C@H]5C)[C@@H](O)[C@@H](O)[C@@H]4O)[C@@H]3O)O[C@H]2C)[C@@H](O)[C@@H](O)[C@@H]1O; synonyms Salmonella enterica group E1 O antigen; alpha(1->6)[beta-D-Man--(1->4)-alpha-L-Rha-(1->3)-alpha-D-Gal]-PP-Und; alpha(1->6)[beta-D-mannopyranosyl-(1->4)-alpha-L-rhamnopyranosyl-(1->3)-alpha-D-galactopyranosyl]-diphosphoundecaprenol; MetaCyc CPD-24013; reaction: 2 beta-D-Man-(1->4)-alpha-L-Rha-(1->3)-alpha-D-Gal-diphospho-di-trans,octa-cis-undecaprenol <=> H+ + Bactoprenyl diphosphate + Salmonella enterica serotype O:3,10 O antigen (rxn58941)
Escherichia coli serotype O:107 O antigen (cpd46193): formula C163H266N9O79P2R, charge -2; SMILES *O[C@@H]1[C@H](O)[C@@H](NC(C)=O)[C@H](O[C@@H]2[C@@H](O)[C@H](C)O[C@@H](O[C@H]3[C@H](O)[C@@H](NC(C)=O)[C@@H](O[C@@H]4[C@H](O)[C@@H](O)[C@H](O[C@H]5[C@@H](O)[C@@H](CO)O[C@H](O[C@@H]6[C@H](O)[C@@H](NC(C)=O)[C@H](O[C@@H]7[C@@H](O)[C@H](C)O[C@@H](O[C@H]8[C@H](O)[C@@H](NC(C)=O)[C@@H](O[C@@H]9[C@H](O)[C@@H](O)[C@H](O[C@H]%10[C@@H](O)[C@@H](CO)O[C@H](O[C@@H]%11[C@H](O)[C@@H](NC(C)=O)[C@H](O[C@@H]%12[C@@H](O)[C@H](C)O[C@@H](O[C@H]%13[C@H](O)[C@@H](NC(C)=O)[C@@H](O[C@@H]%14[C@H](O)[C@@H](O)[C@H](O[C@H]%15[C@@H](O)[C@@H](CO)O[C@H](OP(=O)([O-])OP(=O)([O-])OC/C=C(/C)CC/C=C(/C)CC/C=C(/C)CC/C=C(/C)CC/C=C(/C)CC/C=C(/C)CC/C=C(/C)CC/C=C(/C)CC/C=C(\C)CC/C=C(\C)CCC=C(C)C)[C@@H]%15NC(C)=O)O[C@@H]%14CO)O[C@@H]%13CO)[C@@H]%12O)O[C@@H]%11CO)[C@@H]%10NC(C)=O)O[C@@H]9CO)O[C@@H]8CO)[C@@H]7O)O[C@@H]6CO)[C@@H]5NC(C)=O)O[C@@H]4CO)O[C@@H]3CO)[C@@H]2O)O[C@@H]1CO; synonyms alpha(1->4)[N-acetyl-beta-D-galactosaminyl-(1->3)-alpha-L-rhamnosyl-(1->4)-N-acetyl-alpha-D-glucosaminyl-[1->4]-beta-D-galactosyl-[1->3]-N-acetyl-alpha-D-galactosamine]n-diphospho-ditrans,octacis-undecaprenol; alpha(1->4)[beta-D-GalNAc-(1->3)-alpha-L-Rha-(1->4)-alpha-D-GlcNAc-(1->4)-beta-D-Gal-(1->3)-GalNAc]n-PP-Und; MetaCyc CPD-24103; reaction: 2 beta-D-GalNAc-(1->3)-alpha-L-Rha-(1->4)-alpha-D-GlcNAc-(1->4)-beta-D-Gal-(1->3)-GalNAc-PP-Und <=> H+ + Bactoprenyl diphosphate + Escherichia coli serotype O:107 O antigen (rxn60008)
Salmonella enterica serotype O:9 O antigen (cpd46195): formula C127H209O58P2R, charge -2; SMILES *O[C@@H]1[C@@H](O[C@@H]2[C@@H](O)[C@@H](O)[C@H](O[C@H]3[C@@H](O)[C@@H](CO)O[C@H](O[C@@H]4[C@@H](O[C@@H]5[C@@H](O)[C@@H](O)[C@H](O[C@H]6[C@@H](O)[C@@H](CO)O[C@H](O[C@@H]7[C@@H](O[C@@H]8[C@@H](O)[C@@H](O)[C@H](O[C@H]9[C@@H](O)[C@@H](CO)O[C@H](OP(=O)([O-])OP(=O)([O-])OC/C=C(/C)CC/C=C(/C)CC/C=C(/C)CC/C=C(/C)CC/C=C(/C)CC/C=C(/C)CC/C=C(/C)CC/C=C(/C)CC/C=C(\C)CC/C=C(\C)CCC=C(C)C)[C@@H]9O)O[C@H]8C)O[C@H](CO)[C@@H](O)[C@@H]7O[C@H]7O[C@H](C)[C@@H](O)C[C@@H]7O)[C@@H]6O)O[C@H]5C)O[C@H](CO)[C@@H](O)[C@@H]4O[C@H]4O[C@H](C)[C@@H](O)C[C@@H]4O)[C@@H]3O)O[C@H]2C)O[C@H](CO)[C@@H](O)[C@@H]1O[C@H]1O[C@H](C)[C@@H](O)C[C@@H]1O; synonyms Salmonella enterica group D1 O antigen; alpha(1->2){[D-tyvelosyl]-L-rhamnosyl-D-galactose}-1-diphospholipid; alpha(1->2){[alpha-D-Tyv-(1->3)]-alpha-D-Man-(1->4)-alpha-L-Rha-(1->3)-alpha-D-Gal}-PP-Und; alpha(1->2){[alpha-D-tyvelosyl-(1->3)]-alpha-D-mannopyranosyl-(1->4)-alpha-L-rhamnopyranosyl-(1->3)-alpha-D-galactopyranosyl}-diphospholipid; MetaCyc CPD-24009; reaction: 2 alpha-D-Tyv-(1->3)-alpha-D-Man-(1->4)-alpha-L-Rha-(1->3)-alpha-D-Gal-di-trans,octa-cis-undecaprenyl diphosphate <=> H+ + Bactoprenyl diphosphate + Salmonella enterica serotype O:9 O antigen (rxn59389)
UDP-2-acetamido-2,3-dideoxy-3-{[(3R)-3-hydroxydodecanoyl]amino}-alpha-D-glucopyranose (cpd46196): formula C29H48N4O18P2, charge -2, mass 802.662; SMILES CCCCCCCCC[C@@H](O)CC(=O)N[C@H]1[C@H](O)[C@@H](CO)O[C@H](OP(=O)([O-])OP(=O)([O-])OC[C@H]2O[C@@H](n3ccc(=O)[nH]c3=O)[C@H](O)[C@@H]2O)[C@@H]1NC(C)=O; InChIKey AGYVEKOUTSGPCD-SSVOXRMNSA-L; synonyms UDP-3-N-[(3R)-3-hydroxylauryl]-N-acetyl-alpha-3-amino-3-deoxy-D-glucosamine; MetaCyc CPD-24447; reaction: D-3-Hydroxydodecanoyl-[acp] + UDP-2-acetamido-3-amino-2,3-dideoxy-alpha-D-glucopyranose <=> ACP + UDP-2-acetamido-2,3-dideoxy-3-{[(3R)-3-hydroxydodecanoyl]amino}-alpha-D-glucopyranose (rxn58232)
Lactobacillus Rhamnosus GG exopolysaccharide hexasaccharide repeating unit (cpd46197): formula C40H67NO28R2, charge 0; SMILES *O[C@H]1O[C@H](CO)[C@H](O)[C@H](O[C@@H]2O[C@@H](C)[C@H](O)[C@@H](O[C@@H]3O[C@H](CO[C@@H]4O[C@@H]([C@H](O)CC)[C@H](O)[C@H]4O)[C@@H](O[C@@H]4O[C@H](CO)[C@H](O)[C@H](O[C@@H]5O[C@@H]([C@H](O)CC)[C@H](O*)[C@H]5O)[C@H]4O)[C@H](O)[C@H]3NC(C)=O)[C@H]2O)[C@H]1O; synonyms ->3)-beta-D-Galf-(1->3)-beta-D-Galp-(1->4)-[beta-D-Galf-(1->6)-alpha-D-GlcpNAc]-(1->3)-alpha-L-Rhap-(1->3)-alpha-D-Galp-(1->; MetaCyc CPD197R-1
GDP-4-N-[(2R)-2,4-dihydroxybutanoyl]-alpha-D-perosamine (cpd46204): formula C20H30N6O17P2, charge -2, mass 688.434; SMILES C[C@H]1O[C@H](OP(=O)([O-])OP(=O)([O-])OC[C@H]2O[C@@H](n3cnc4c(=O)[nH]c(N)nc43)[C@H](O)[C@@H]2O)[C@@H](O)[C@@H](O)[C@@H]1NC(=O)[C@H](O)CCO; InChIKey ZTOUUDZKBHGOMM-PIBSZZAPSA-L; synonyms GDP-4-N-[(2R)-2,4-dihydroxybutanoyl]-4-amino-4,6-dideoxy-alpha-D-mannose; MetaCyc CPD2G6Z-9
colibactin with hydrolized cyclopropane groups (cpd46207): formula C37H42N8O9S2, charge 0, mass 806.907; SMILES C[C@H]1CCC(C2=C(CC(=O)NCC(=O)c3csc(C(=O)C(=O)c4csc(CNC(=O)CC5=C(C6=N[C@@H](C)CC6)C(=O)NC5CCO)n4)n3)C(CCO)NC2=O)=N1; InChIKey YELKBKYYPAQJAI-HTAFUYNTSA-N; MetaCyc CPD-22769; reaction: colibactin with hydrolized cyclopropane groups => 2 H2O + colibactin (rxn59070)